calphostin C
Sus scrofa, Comparative Toxicogenomics Database, MeSH C058819

Calphostin C results in decreased expression of:
- PPARA (PMID 20568414)

Interactions in context:
- calphostin C inhibits the reaction [Clofibrate results in increased expression of NOS3 protein] (PMID 17105827)
- calphostin C inhibits the reaction [Clofibrate results in increased expression of PPARA] (PMID 20568414)
- calphostin C inhibits the reaction [Clofibrate results in increased expression of PPARA protein] (PMID 17105827)
- calphostin C promotes the reaction [Tetradecanoylphorbol Acetate results in decreased expression of PPARA] (PMID 20568414)
